Possible Homo sapiens genes, matched automatically to the figure's text: FZD4, NMUR1, LPAR3, LGR6, MRGPRX3, MRGPRX4, GPR151, OXER1, GPRC6A, MRGPRX1, VN1R17P, GPR166P, GRM1, GRM2, GRM3, GRM4, GRM5, GRM6, GRM7, GRM8, CASR, GABBR1, GABBR2, GPR156, GPR158, GPR179, GPRC5A, GPRC5B, GPRC5C, GPRC5D, GNPNAT1, MTG1, ATP8A2, PRKAR1A, PRKAR1B, PRKAR2A, PRKAR2B, PRKACA, PRKACB, PRKACG, CRIPTO, CAMP

Caption: Model for the action of GNA-1, GNA-3, and CR-1/adenylyl cyclase in regulation of cellulase transcription. Black lines indicate transcriptional effects. Magenta lines show post-transcriptional effects, either on protein stability, activity, or binding to small molecules or other proteins. Dotted lines signify indirect linkages. The Gα proteins GNA-1 and GNA-3 increase the activity or abundance (magenta arrows) of adenylyl cyclase (CR-1), resulting in elevated cAMP levels. cAMP binds to the regulatory subunit of PKA (MCB), leading to dissociation of the active catalytic PKA subunit (magenta arrows). This may directly or indirectly (dotted black arrows) lead to expression of one or both transcription factors CLR-1 and VIB-1, which subsequently regulate the expression of the transcription factor CLR-2 (black arrows). CLR-3 is a negative regulator of CLR-1 (magenta arrow), while CLR-4 positively regulates levels of CLR-1, CLR-2, and CR-1 (black arrows). GNA-1-GTP also positively regulates cellulase transcription via an unknown effector pathway(s) that activates CLR-2 (black arrow) or acts post-transcriptionally on CLR-1 or VIB-1. Cellobiose enters the cell using membrane transporters (magenta arrow) and activates CLR-1 via an unknown mechanism (dotted magenta arrow). We propose that cAMP and PKA influence transcription of cellobiose transporters through an unknown mechanism (black dotted arrow). Glucose is also brought into the cell using membrane transporters (magenta arrow) where it activates CRE-1 as a repressor (magenta arrow). CRE-1 inhibits transcription of clr-1 and cellobiose transporter genes (black arrows) in the presence of glucose. Figure was created using BioRender
Paper: Heterotrimeric G-proteins and cAMP regulate gene expression during growth on cellulose in Neurospora crassa. Logan Collier, et al. mBio. 2026 Feb;17(2). PMC12892961, F8
Pathway figure: The action of GNA-1, GNA-3, and CR-1/adenylyl cyclase in regulation of cellulase transcription
